A pathway in Mus musculus.

How the pathway is wired (the order is not curated; it follows the arrows of the diagram):
1. (Tcra, TRB) acts on the receptor TCR
2. (H2-Ea, H2-Eb1) acts on antigen
3. Eos leads to Eos
4. Tc leads to Tc
5. Th leads to Th
6. B Cell leads to B Cell
7. B Cell leads to Plasma Cell
8. Plasma Cell leads to antibodies
9. T-helper inhibits Il2
10. T-helper leads to Eos
11. T-helper leads to Tc
12. T-helper leads to Th
13. T-helper leads to Lymphocyte Activated Killer Cells (LAK)
14. T-helper leads to B Cell
15. T-helper leads to B Cell + Plasma Cell
16. T-helper leads to NK cell
17. T-helper leads to Mast Cell
18. T-helper leads to Hematopoietic Stem Cell
19. T-helper leads to Macrophage
20. Hematopoietic Stem Cell leads to Hematopoiesis
21. Macrophage leads to T-helper
22. Macrophage leads to Neutrophil
23. Macrophage leads to Hematopoietic Stem Cell
24. Macrophage leads to Hypothalamus (fever)
25. Macrophage leads to Endothelial Cells
26. Macrophage leads to Fibroblasts
27. T-helper leads to T-helper
28. Endothelial Cells leads to [Inflammatory Response]
29. Fibroblasts leads to [Inflammatory Response]

Also drawn, without a connecting line: (Il12b, Il11, Il1b, Il1a, Il6); (Tgfb1, Il13, Ifng, Il5, Il4, Il2); (Il3, Il7, Il6, Csf2); (Cxcl1, Tnf); (Tgfb1, Pdgfa); (Il12b, Il15, Il2); (Il10, Il4, Il3, Ifng, Ifna1, Tnf, Il13); (Il2, Il15, Ifng); (Il10, Il4); (Il1a, Tnf, Il1b); (Il10, Il3, Il4); (Csf1, Csf3, Csf2, Tnf); (Il3, Il5); (Ifna1, Il1a, Il15, Cxcl3, Il6, Il12a, Il10, Ifnb1, Il1b, Tnf); Tgfb1; Il2; Il4; Il6; Cd4; Il1b; Il1a; Tnf

Members (30): Il1a, Il1b, Tcra, Tgfb1, Il10, Cd4, Il3, Ifna1, Il4, Il13, Csf1, Il7, Ifng, Il2, TRB, Csf3, Tnf, Il15, Il5, Cxcl1, Cxcl3, Il6, Il12b, H2-Ea, Il11, Csf2, Il12a, Pdgfa, Ifnb1, H2-Eb1

This is the pathway: Cytokines and inflammatory response
Mus musculus pathway, WikiPathways WP222
This pathway was inferred from Homo sapiens pathway WP530(r21794)] with a 84% conversion rate.
Classified as: inflammatory response pathway

See BioCarta version: http://www.biocarta.com/pathfiles/h_inflamPathway.asp

Converted to human by GenMAPP.org

Linked pathways: Inflammatory Response
Diagram labels: Clonal expansion of T cells; MHC II
References:
- Kataoka T (2009) Chemical biology of inflammatory cytokine signaling. J Antibiot (Tokyo). PMID 19834513